A lipid-related gene of Macaca mulatta (LIPID MAPS Proteome Database).

This is ABCB11, ATP-binding cassette, sub-family B (MDR/TAP), member 11 (Macaca mulatta).